Reaction: 2n H+ + 2n NADPH + Acetyl-CoA + n Malonyl-CoA <-> n H2O + 2n NADP+ + n Coenzyme A + n CO2 + Long-chain acyl-CoA (SABIO-RK)